Pathway figure: Possible Synergies of Nanomaterial-Assisted Tissue Regeneration in Plasma Medicine: Mechanisms and Safety Concerns
Paper: Possible Synergies of Nanomaterial-Assisted Tissue Regeneration in Plasma Medicine: Mechanisms and Safety Concerns. Priyanka Shaw, et al. Nanomaterials (Basel). 2022 Oct;12(19):3397. PMC9565759, F6
Text mining of the figure suggests these Homo sapiens genes: ATF6, HSPA5, HSP90B1, EIF2AK3, DDIT3, BCL2

Caption: Scheme of the signaling network through which a picosecond pulsed electric field (psPEF) induces apoptosis in HeLa cells, as proposed by Chen et al. The pulses disturb the endoplasmic reticulum (ER) function, resulting in the release of Ca2+ and the depolarization of mitochondria, which in turn release cytochrome C (cyt c) and activate the caspase family. The ER dysfunction also causes two of its transmembrane proteins, activating transcription factor 6 (ATF6) and protein kinase-like ER kinase (PERK), to activate the unfolded protein response. The ATF6 pathway promotes the expression of ER chaperones and the pro-apoptotic transcription factor CCAAT enhancer-binding protein (C/EBP) homologous protein (CHOP). Phospho-PERK instead phosphorylates eukaryotic initiation factor-2α (eIF2α), which decreases gene expression. Reprinted from [] with permission granted from the editor.
